# UxaR regulon

Organism: Thermotoga naphthophila RKU-10
Source: RegPrecise 3
Regulator type: Transcription factor
Regulation mode: repressor
Size: 16 genes in 3 operons
Method: comparative genomics reconstruction; positions are relative to the first gene's start codon

Regulated operons:
Operon uxaX-uxaY-uxaZ
  Site: TGAAATATCACACATCT at -35 (score 6.3)
  uxaX (Tnap_0214): Predicted sugar ABC transporter, substrate binding protein
  uxaY (Tnap_0215): Predicted sugar ABC transporter, permease protein
  uxaZ (Tnap_0216): Predicted sugar ABC transporter, ATP-binding protein
Operon kdgA-kdgK-uxuB-uxuA
  Site: TTAAACATCACATATCA at -29 (score 6.2)
  kdgA (Tnap_0696): 2-dehydro-3-deoxyphosphogluconate aldolase
  kdgK (Tnap_0697): 2-keto-3-deoxygluconate kinase (EC 2.7.1.45)
  uxuB (Tnap_0698): D-mannonate oxidoreductase (EC 1.1.1.57)
  uxuA (Tnap_0699): Mannonate dehydratase (EC 4.2.1.8)
Operon uxaP-uxaQ-uxaM-gnd-uxaR-uxaE-uxuB2-gntE-gntK
  Site: TAAAACATCACATATCT at -88 (score 6.4)
  uxaP (Tnap_0217): Predicted galacturonate TRAP transporter, substrate binding subunit
  uxaQ (Tnap_0218): Predicted galacturonate TRAP transporter, small permease subunit
  uxaM (Tnap_0219): Predicted galacturonate TRAP transporter, large permease subunit
  gnd (Tnap_0220): 6-phosphogluconate dehydrogenase, decarboxylating (EC 1.1.1.44)
  uxaR (Tnap_0221): Regulator of pectin and galacturonate utilization, GntR family
  uxaE (Tnap_0222): D-tagaturonate epimerase
  uxuB2 (Tnap_0223): D-mannonate dehydrogenase (EC 1.1.1.57), NADPH-dependent
  gntE (Tnap_0224): novel D-mannonate-D-gluconate epimerase
  gntK (Tnap_0225): Gluconokinase (EC 2.7.1.12)

Biological process: Galacturonate utilization; Pectin utilization
Regulator family: GntR/Others
Regulator locus tag: Tnap_0221
Regulog: UxaR - Thermotogales
